Type: phenotype
Organism: Homo sapiens

Targets:
1. [this phenotype] up-regulates beta-D-fructofuranose (small molecule). PMID 29388924
2. [this phenotype] up-regulates folic acid (small molecule) (indirect). PMID 19706381
3. [this phenotype] up-regulates the quantity of vitamin D (small molecule) (indirect). PMID 30080183
4. [this phenotype] up-regulates the quantity of vitamin K (small molecule) (indirect). PMID 31226734

Regulator: Food intake
Identifier: SIGNOR-PH152